Curated chemical-gene interactions, Comparative Toxicogenomics Database
Organism: Homo sapiens

The compound results in increased expression of mRNA:
- ALPL, COL1A1, ESR1, TRPV1 (PMID 22083529)

Compound: Calcium Hydroxide (MeSH D002126)
